jasmonate ZIM domain-containing protein
KEGG ortholog K13464
Symbol: JAZ

Pathways
- Plant hormone signal transduction (map04075)

Genes in model organisms
- Arabidopsis thaliana (thale cress): JAZ5, JAZ1, JAZ4, TIFY7, JAZ6, TIFY10B, JAZ3, JAZ11, JAZ10, JAZ12
- Oryza sativa japonica (Japanese rice): JAZ9, JAZ11, JAZ10, JAZ6, JAZ5, EG2, JAZ7, JAZ3, JAZ4, JAZ8, JAZ13, JAZ12

References
- Thines B et al. JAZ repressor proteins are targets of the SCF(COI1) complex during jasmonate signalling. Nature 448:661-5 (2007) doi:10.1038/nature05960
- Chung HS and Howe GA. A critical role for the TIFY motif in repression of jasmonate signaling by a stabilized splice variant of the JASMONATE ZIM-domain protein JAZ10 in Arabidopsis. Plant Cell 21:131-45 (2009) doi:10.1105/tpc.108.064097
- Chini A et al. The JAZ family of repressors is the missing link in jasmonate signalling. Nature 448:666-71 (2007) doi:10.1038/nature06006
